Fisher2006_Ca_Oscillation_dpdnt_NFAT_dynamics (BioModels BIOMD0000000122)

Organism: Mammalia
Publication: PMID 17031595
Annotated as: GO:0033173, KEGG hsa04660, GO:0002709

The model reproduces the calcium oscillation dependent activation-deactivation kinetics of nuclear factor of activated T cells (NFAT) as depicted in Fig 4a of the paper. A simple algorithm in the events section takes care of the calcium oscillation. The model was successfully tested on MathSBML.

Compartments: cytosol (size 2.69e-13) GO:0005829; nucleus (size 1.13e-13) GO:0005634

Species
- Calcium in Nucleus [nucleus]: symbol Ca_Nuc; initial 1; fixed; CHEBI:29108; KEGG C00076
- Calcium in Cytosol [cytosol]: symbol Ca_Cyt; initial 1; fixed; CHEBI:29108; KEGG C00076
- NFAT_nuc [nucleus]: symbol NFAT_Nuc; initial 0.0005219; UniProt O94916 NFAT5
- Active Calcineurin in Nucleus [nucleus]: symbol Act_C_Nuc; initial 5.05e-05; UniProt Q99653 CHP1
- Phosphorylated NFAT in nucleus [nucleus]: symbol NFAT_Pi_Nuc; initial 0.0002272; UniProt O94916 NFAT5
- NFAT Calcineurin complex in nucleus [nucleus]: symbol NFAT_Act_C_Nuc; initial 0.0009477; UniProt Q99653 CHP1; UniProt O94916 NFAT5
- Phosphorylated NFAT Calcineurin complex in nucleus [nucleus]: symbol NFAT_Pi_Act_C_Nuc; initial 2.5e-06; UniProt Q99653 CHP1; UniProt O94916 NFAT5
- Inactive Calcineurin in nucleus [nucleus]: symbol Inact_C_Nuc; initial 0.049198; UniProt Q99653 CHP1
- NFAT_Cyt [cytosol]: initial 0.0001101; UniProt O94916 NFAT5
- Active Calcineurin in cytosol [cytosol]: symbol Act_C_Cyt; initial 9.1e-06; UniProt Q99653 CHP1
- Phosphorylated NFAT in cytosol [cytosol]: symbol NFAT_Pi_Cyt; initial 0.0094397; UniProt O94916 NFAT5
- NFAT Calcineurin complex in cytosol [cytosol]: symbol NFAT_Act_C_Cyt; initial 6.1e-06; UniProt Q99653 CHP1; UniProt O94916 NFAT5
- Phosphorylated NFAT Calcineurin complex in cytosol [cytosol]: symbol NFAT_Pi_Act_C_Cyt; initial 2.2e-06; UniProt Q99653 CHP1; UniProt O94916 NFAT5
- Inactive Calcineurin in cytosol [cytosol]: symbol Inact_C_Cyt; initial 0.0097108; UniProt Q99653 CHP1

Reactions
1. Calcineurin dpdnt NFAT dephosphorylation: Phosphorylated NFAT in nucleus [nucleus] + Active Calcineurin in Nucleus [nucleus] <=> Active Calcineurin in Nucleus [nucleus] + NFAT_nuc [nucleus]
   rate = nucleus * (k1 * NFAT_Pi_Nuc - k2 * NFAT_Nuc)
   EC 3.1.3.16, GO:0004722, GO:0004723, KEGG R00164
2. NFAT Calcineurin complex formation: Active Calcineurin in Nucleus [nucleus] + NFAT_nuc [nucleus] <=> NFAT Calcineurin complex in nucleus [nucleus]
   rate = nucleus * (k16 * NFAT_Nuc * Act_C_Nuc - k15 * NFAT_Act_C_Nuc)
   GO:0051525
3. NFAT transport: NFAT_nuc [nucleus] <=> NFAT_Cyt [cytosol]
   rate = nucleus * k18 * NFAT_Nuc - cytosol * k17 * NFAT_Cyt
   GO:0051531
4. Active Calcineurin transport: Active Calcineurin in Nucleus [nucleus] <=> Active Calcineurin in cytosol [cytosol]
   rate = nucleus * k6 * Act_C_Nuc - cytosol * k5 * Act_C_Cyt
   GO:0015031
5. NFAT Calcineurin complex phosphorylation: NFAT Calcineurin complex in nucleus [nucleus] <=> Phosphorylated NFAT Calcineurin complex in nucleus [nucleus]
   rate = nucleus * (k14 * NFAT_Act_C_Nuc - k13 * NFAT_Pi_Act_C_Nuc)
   GO:0006468
6. Phosphorylated NFAT Calcineurin complex disassembly: Phosphorylated NFAT Calcineurin complex in nucleus [nucleus] <=> Active Calcineurin in Nucleus [nucleus] + Phosphorylated NFAT in nucleus [nucleus]
   rate = nucleus * (k12 * NFAT_Pi_Act_C_Nuc - k11 * NFAT_Pi_Nuc * Act_C_Nuc)
   GO:0043624
7. NFAT Calcineurin complex transport: NFAT Calcineurin complex in nucleus [nucleus] <=> NFAT Calcineurin complex in cytosol [cytosol]
   rate = nucleus * k10 * NFAT_Act_C_Nuc - cytosol * k9 * NFAT_Act_C_Cyt
   GO:0015031
8. NFAT Calcineurin complex phosphorylation: NFAT Calcineurin complex in cytosol [cytosol] <=> Phosphorylated NFAT Calcineurin complex in cytosol [cytosol]
   rate = cytosol * (k14 * NFAT_Act_C_Cyt - k13 * NFAT_Pi_Act_C_Cyt)
   GO:0006468
9. Phosphorylated NFAT Calcineurin complex disassembly: Phosphorylated NFAT Calcineurin complex in cytosol [cytosol] <=> Active Calcineurin in cytosol [cytosol] + Phosphorylated NFAT in cytosol [cytosol]
   rate = cytosol * (k12 * NFAT_Pi_Act_C_Cyt - k11 * NFAT_Pi_Cyt * Act_C_Cyt)
   GO:0043624
10. Phosphorylated NFAT transport: Phosphorylated NFAT in cytosol [cytosol] <=> Phosphorylated NFAT in nucleus [nucleus]
   rate = cytosol * k3 * NFAT_Pi_Cyt - nucleus * k4 * NFAT_Pi_Nuc
   GO:0015031
11. NFAT Calcineurin complex disassembly: NFAT Calcineurin complex in cytosol [cytosol] <=> Active Calcineurin in cytosol [cytosol] + NFAT_Cyt [cytosol]
   rate = cytosol * (k15 * NFAT_Act_C_Cyt - k16 * NFAT_Cyt * Act_C_Cyt)
   GO:0043624
12. Phosphorylated NFAT Calcineurin complex transport: Phosphorylated NFAT Calcineurin complex in cytosol [cytosol] <=> Phosphorylated NFAT Calcineurin complex in nucleus [nucleus]
   rate = cytosol * k7 * NFAT_Pi_Act_C_Cyt - nucleus * k8 * NFAT_Pi_Act_C_Nuc
   GO:0015031
13. Calcineurin dpdnt NFAT dephosphorylation: Phosphorylated NFAT in cytosol [cytosol] + Active Calcineurin in cytosol [cytosol] <=> Active Calcineurin in cytosol [cytosol] + NFAT_Cyt [cytosol]
   rate = cytosol * (k1 * NFAT_Pi_Cyt - k2 * NFAT_Cyt)
   EC 3.1.3.16, GO:0004723
14. Calcineurin activation: 3 Calcium in Cytosol [cytosol] + Inactive Calcineurin in cytosol [cytosol] <=> Active Calcineurin in cytosol [cytosol]
   rate = cytosol * (k19 * Inact_C_Cyt * Ca_Cyt^3 - k20 * Act_C_Cyt)
   GO:0032514
15. Calcineurin activation: 3 Calcium in Nucleus [nucleus] + Inactive Calcineurin in nucleus [nucleus] <=> Active Calcineurin in Nucleus [nucleus]
   rate = nucleus * (k19 * Inact_C_Nuc * Ca_Nuc^3 - k20 * Act_C_Nuc)
   GO:0032514
16. Inactive Calcineurin transport: Inactive Calcineurin in cytosol [cytosol] <=> Inactive Calcineurin in nucleus [nucleus]
   rate = cytosol * k5 * Inact_C_Cyt - nucleus * k6 * Inact_C_Nuc
   GO:0015031
17. Calcium transport: Calcium in Cytosol [cytosol] <=> Calcium in Nucleus [nucleus]
   rate = cytosol * k21 * Ca_Cyt - nucleus * k22 * Ca_Nuc
   GO:0006816

Parameters
k1 = 2.56e-05; k2 = 0.00256; k16 = 6.63; k15 = 0.00168; k18 = 0.00096; k17 = 0.0015; k6 = 0.00092; k5 = 0.0019; k14 = 0.00256; k13 = 0.5; k12 = 0.00168; k11 = 6.63
k10 = 0.005; k9 = 0.5; k3 = 0.005; k4 = 0.5; k7 = 0.005; k8 = 0.5; k19 = 1; k20 = 1; k21 = 0.21; k22 = 0.5; Time_in_Seconds = 100

Events
- event_0000001: when Time_in_Seconds - time <= 0 and time < 1500, set Time_in_Seconds = Time_in_Seconds + 100, Ca_Cyt = 1, Ca_Nuc = 1
- event_0000002: when Time_in_Seconds - time <= 90 and time < 1500, set Ca_Cyt = 0.1, Ca_Nuc = 0.1
- event_0000003: when time >= 1500, set Ca_Cyt = 0.1, Ca_Nuc = 0.1